EC 4.99.1.1: protoporphyrin ferrochelatase (BRENDA)
Reaction: protoheme + 2 H+ = protoporphyrin + Fe2+
Class: Lyases > Other lyases > Sole sub-subclass for lyases that do not belong in the other subclasses
Synonyms: chelatase, ferro-, chelatase, ferro-protoporphyrin, FC1, FC2, FeC, FeCH, ferrochelatase, ferrochelatase I, ferrochelatase II, HEM15, heme synthase, heme synthetase, hemH, hFC, host red cell ferrochelatase, iron chelatase, parasite genome-coded ferrochelatase, PfFC, PPIX ferrochelatase, protohaem ferrolyase, Protoheme ferro-lyase, protoheme ferrolyase, protoheme lyase, protoporhyrin IX ferrochelatase, protoporphyrin (IX) ferrochelatase, protoporphyrin IX ferrochelatase, type II ferrochelatase
BRENDA pathways: heme metabolism
KEGG pathways: Biosynthesis of secondary metabolites; Porphyrin metabolism
MetaCyc pathways: heme b biosynthesis I (aerobic); heme b biosynthesis II (oxygen-independent); heme b biosynthesis V (aerobic)